Organism: Homo sapiens
Source: PhosphoSitePlus regulatory sites

Modified sites with a known effect (2):
- Y329 phosphorylation: IDPELARyLNRNYWE | function: intracellular localization; receptor recycling, altered; phosphorylation | note: Hrs phosphorylation mutant Y329,334F is unable to degrade ubiquinated EGFR.   ; Cbl expression alters Hrs phosphorylation and fractionation in membrane and cyosokic fractions. | PMID 12953068; 17101784
- Y334 phosphorylation: ARYLNRNyWEKKQEE | function: intracellular localization; receptor recycling, altered; phosphorylation | note: Hrs phosphorylation mutant Y329,334F is unable to degrade ubiquinated EGFR.   ; Cbl expression alters Hrs phosphorylation and fractionation in membrane and cyosokic fractions. | PMID 12953068; 17101784

Protein: HGS (hepatocyte growth factor-regulated tyrosine kinase substrate)
Protein type: Adaptor/scaffold; Motility/polarity/chemotaxis
UniProt: O14964
